Drug: Chlortetracycline bisulfate (USP)
KEGG drug D03477

[Properties]
Formula: C22H23ClN2O8. H2SO4
Exact mass: 576.0817
Mol weight: 576.96

[Efficacy]
Antibacterial, Antiprotozoal, Protein biosynthesis inhibitor

[Targets]
30S ribosomal subunit

[Pathways of the targets]
Ribosome (ko03010)

[Interactions]
Drug interaction

[Class]
Antibacterial
DG01197  Tetracycline antibiotic

[Classification]
Anatomical Therapeutic Chemical (ATC) classification > A ALIMENTARY TRACT AND METABOLISM > A01 STOMATOLOGICAL PREPARATIONS > A01A STOMATOLOGICAL PREPARATIONS > A01AB Antiinfectives and antiseptics for local oral treatment > A01AB21 Chlortetracycline
Anatomical Therapeutic Chemical (ATC) classification > D DERMATOLOGICALS > D06 ANTIBIOTICS AND CHEMOTHERAPEUTICS FOR DERMATOLOGICAL USE > D06A ANTIBIOTICS FOR TOPICAL USE > D06AA Tetracycline and derivatives > D06AA02 Chlortetracycline
Anatomical Therapeutic Chemical (ATC) classification > J ANTIINFECTIVES FOR SYSTEMIC USE > J01 ANTIBACTERIALS FOR SYSTEMIC USE > J01A TETRACYCLINES > J01AA Tetracyclines > J01AA03 Chlortetracycline
Anatomical Therapeutic Chemical (ATC) classification > S SENSORY ORGANS > S01 OPHTHALMOLOGICALS > S01A ANTIINFECTIVES > S01AA Antibiotics > S01AA02 Chlortetracycline
Drug groups > Antibacterial > DG01197  Tetracycline antibiotic > DG00007  Chlortetracycline
Antimicrobials > Antibacterials > Protein biosynthesis inhibitor > Tetracycline

[Comment]
ATC code: A01AB21 D06AA02 J01AA03 S01AA02
Chemical structure group: DG00007

[Cross-references]
PubChem: 17397613
LigandBox: D03477
